Complement cascade (SBML model, repository nick0413/Sociofisica) (part 3 of 6)

Organism: Homo sapiens
Publication: PMID 11213801, PMID 15476920, PMID 14698228, PMID 11044372, PMID 3052276
Annotated as: Reactome R-HSA-166658, GO:0006956

In the complement cascade, a panel of soluble molecules rapidly and effectively senses a danger or damage and triggers reactions to provide a response that discriminates among foreign intruders, cellular debris, healthy and altered host cells (Ricklin D et al. 2010). Complement proteins circulate in the blood stream in functionally inactive states. When triggered the complement cascade generates enzymatically active molecules (such as C3/C5 convertases) and biological effectors: opsonins (C3b, C3d and C4b), anaphylatoxins (C3a and C5a), and C5b, which initiates assembly of the lytic membrane attack complex (MAC). Three branches lead to complement activation: the classical, lectin and alternative pathways (Kang YH et al. 2009; Ricklin D et al. 2010). The classical pathway is initiated by C1 complex binding to immune complexes, pentraxins or other targets such as apoptotic cells leading to cleavage of C4 and C2 components and formation of the classical C3 convertase, C4bC2a. The lectin pathway is activated by binding of mannan-binding lectin (MBL) to repetitive carbohydrate residues, or by binding of ficolins to carbohydrate or acetylated groups on target surfaces. MBL and ficolins interact with MBL-associated serine proteases (MASP) leading to cleavage of C4 and C2 and formation of the classical C3 convertase, C4bC2a. The alternative pathway is spontaneously activated by the hydrolysis of the internal thioester group of C3 to give C3(H2O). Alternative pathway activation involves interaction of C3(H2O) and/or previously generated C3b with factor B, which is cleaved by factor D to generate the alternative C3 convertases C3(H2O)Bb and/or C3bBb. All three pathways merge at the proteolytic cleavage of component C3 by C3 convertases to form opsonin C3b and anaphylatoxin C3a. C3b covalently binds to glycoproteins scattered across the target cell surface. This is followed by an amplification reaction that generates additional C3 convertases and deposits more C3b at the local site. C3b can also bind to C3 convertases switching them to C5 convertases, which mediate C5 cleavage leading to MAC formation. Thus, the activation of the complement system leads to several important outcomes: opsonization of target cells to enhance phagocytosis, lysis of target cells via membrane attack complex (MAC) assembly on the cell surface, production of anaphylatoxins C3a/C5a involved in the host inflammatory response, C5a-mediated leukocyte chemotaxis, and clearance of antibody-antigen complexes. The complement system is able to distinguish between pathological and physiological challenges, i.e. the outcomes of complement activation are predetermined by the trigger and are tightly tuned by a combination of initiation events with several regulatory mechanisms. These regulatory mechanisms use soluble (e.g., C4BP, CFI and CFH) and membrane-bound regulators (e.g., CR1, CD46(MCP), CD55(DAF) and CD59) and are coordinated by complement receptors such as CR1, CR2, etc. In response to microbial infection complement activation results in flagging microorganisms with opsonins for facilitated phagocytosis, formation of MAC on cells such as Gram-negative bacteria leading to cell lysis, and release of C3a and C5a to stimulate downstream immune responses and to attract leukocytes. Most pathogens can be eliminated by these complement-mediated host responses, though some pathogenic microorganisms have developed ways of avoiding complement recognition or blocking host complement attack resulting in greater virulence (Lambris JD et al. 2008; Serruto D et al. 2010). All three complement pathways (classical, lectin and alternative) have been implicated in clearance of dying cells (Mevorach D et al. 1998; Ogden CA et al. 2001; Gullstrand B et al.2009; Kemper C et al. 2008). Altered surfaces of apoptotic cells are recognized by complement proteins leading to opsonization and subsequent phagocytosis. In contrast to pathogens, apoptotic cells are believed to induce only a limited complement activation by allowing opsonization of altered surfaces but restricting the terminal pathway of MAC formation (Gershov D et al. 2000; Braunschweig A and Jozsi M 2011). Thus, opsonization facilitates clearance of dying cells and cell debris without triggering danger signals and further inflammatory responses (Fraser DA et al. 2007, 2009; Benoit ME et al. 2012). C1q-mediated complement activation by apoptotic cells has been shown in a variety of human cells: keratinocytes, human umbilical vein endothelial cells (HUVEC), Jurkat T lymphoblastoid cells, lung adenocarcinoma cells (Korb LC and Ahearn JM 1997; Mold C and Morris CA 2001; Navratil JS et al. 2001; Nauta AJ et al. 2004). In addition to C1q the opsonization of apoptotic Jurkat T cells with MBL also facilitated clearance of these cells by both dendritic cells (DC) and macrophages (Nauta AJ et al. 2004). Also C3b, iC3b and C4b deposition on apoptotic cells as a consequence of activation of the complement cascade may promote complement-mediated phagocytosis. C1q, MBL and cleavage fragments of C3/C4 can bind to several receptors expressed on macrophages (e.g. cC1qR (calreticulin), CR1, CR3, CR4) suggesting a potential clearance mechanism through this interaction (Mevorach D et al. 1998; Ogden CA et al. 2001). Apoptosis is also associated with an altered expression of complement regulators on the surface of apoptotic cells. CD46 (MCP) bound to the plasma membrane of a healthy cell protects it from complement-mediated attack by preventing deposition of C3b and C4b, and reduced expression of CD46 on dying cells may lead to enhanced opsonization (Elward K et al. 2005). Upregulation of CD55 (DAF) and CD59 on apoptotic cell surfaces may protect damaged cells against complement mediated lysis (Pedersen ED et al. 2007; Iborra A et al. 2003; Hensel F et al. 2001). In addition, fluid-phase complement regulators such as C4BP, CFH may also inhibit lysis of apoptotic cells by limiting complement activation (Trouw LA et al 2007; Braunschweig A and Jozsi M. 2011). Complement facilitates the clearance of immune complexes (IC) from the circulation (Chevalier J and Kazatchkine MD 1989; Nielsen CH et al. 1997). Erythrocytes bear clusters of complement receptor 1 (CR1 or CD35), which serves as an immune adherence receptor for C3 and/or C4 fragments deposited on IC that are shuttled to liver and spleen, where IC are transferred and processed by tissue macrophages through an Fc receptor-mediated process. Complement proteins are always present in the blood and a small percentage spontaneously activate. Inappropriate activation leads to host cell damage, so on healthy human cells any complement activation or amplification is strictly regulated by surface-bound regulators that accelerate decay of the convertases (CR1, CD55), act as a cofactor for the factor I (CFI)-mediated degradation of C3b and C4b (CR1, CD46), or prevent the formation of MAC (CD59). Soluble regulators such as C4BP, CFH and FHL1 recognize self surface pattern-like glycosaminoglycans and further impair activation. Complement components interact with other biological systems. Upon microbial infection complement acts in cooperation with Toll-like receptors (TLRs) to amplify innate host defense. Anaphylatoxin C5a binds C5a receptor (C5aR) resulting in a synergistic enhancement of the TLR and C5aR-mediated proinflammatory cytokine response to infection. This interplay is negatively modulated by co-ligation of TLR and the second C5a receptor, C5L2, suggesting the existence of complex immunomodulatory interactions (Kohl J 2006; Hajishengallis G and Lambris JD 2010). In addition to C5aR and C5L2, complement receptor 3 (CR3) facilitates TLR2 or TLR4 signaling pathways by promoting a recruitment of their sorting adaptor TIRAP (MAL) to the receptor complex (van Bruggen R et al. 2007; Kagan JC and Medzhitov R 2006). Complement may activate platelets or facilitate biochemical and morphological changes in the endothelium potentiating coagulation and contributing to homeostasis in response to injury (Oikonomopoulou K et al. 2012). The interplay of complement and coagulation also involves cleavage of C3 and C5 convertases by coagulation proteases, generating biologically active anaphylatoxins (Amara U et al. 2010). Complement is believed to link the innate response to both humoral and cell-mediated immunity (Toapanta FR and Ross TM 2006; Mongini PK et al. 1997). The majority of published data is based on experiments using mouse as a model organism. Further characterization of the influence of complement on B or T cell activation is required for the human system, since differences between murine models and the human system are not yet fully determined. Complement is also involved in regulation of mobilization and homing of hematopoietic stem/progenitor cells (HSPCs) from bone marrow to the circulation and peripheral tissue in order to accommodate blood cell replenishment (Reca R et al. 2006). Thus, the complement syst

- Complement factor D [extracellular region] [extracellular region]: symbol species_2975824; Reactome R-HSA-2975824; UniProt P51124 GZMM; UniProt P00746 CFD; Reactome R-MMU-2975824; Reactome R-BTA-2975824; Reactome R-SSC-2975824; Reactome R-DRE-51919; Reactome R-XTR-2975824. Derived from a Reactome CandidateSet. A list of entities, one or more of which might perform the given function This CandidateSet contains sequences identified by William Pearson's analysis of Reactome catalyst entities. Catalyst entity sequences were used to identify analagous sequences that shared overall homology and active site homology. Sequences in this Candidate set were identified in an April 24, 2012 analysis.
- C2 [extracellular region] [extracellular region]: symbol species_166778; UniProt P06681 C2; Reactome R-HSA-166778; Reactome R-MMU-166778; Reactome R-RNO-166778; Reactome R-CFA-166778; Reactome R-BTA-166778; Reactome R-SSC-166778; Reactome R-DRE-166778. Derived from a Reactome EntityWithAccessionedSequence. This is a protein
- CD55 [plasma membrane] [plasma membrane]: symbol species_982830; UniProt P08174 CD55; Reactome R-HSA-982830; Reactome R-MMU-982830; Reactome R-RNO-982830; Reactome R-CFA-982830; Reactome R-BTA-982830; Reactome R-SSC-982830; Reactome R-GGA-982830. Derived from a Reactome EntityWithAccessionedSequence. This is a protein
- CL-LK:MASP1 dimer:MASP2 dimer [extracellular region] [extracellular region]: symbol species_8852513; Reactome R-HSA-8852513; UniProt Q9BWP8 COLEC11; UniProt Q9Y6Z7 COLEC10; UniProt O00187 MASP2; UniProt P48740 MASP1; Reactome R-MMU-8852513; Reactome R-RNO-8852513; Reactome R-CFA-8852513. Derived from a Reactome Complex. Here is Reactomes nested structure for this complex: (2xQ9BWP8, Q9Y6Z7, 2xO00187, 2xP48740). Reactome uses a nested structure for complexes, which cannot be fully represented in SBML Level 3 Version 1 core
- C1Q [extracellular region] [extracellular region]: symbol species_173579; Reactome R-HSA-173579; UniProt P02746 C1QB; UniProt P02747 C1QC; UniProt P02745 C1QA; Reactome R-MMU-173579; Reactome R-RNO-173579; Reactome R-CFA-173579; Reactome R-BTA-173579. Derived from a Reactome Complex. Here is Reactomes nested structure for this complex: (6xP02746, 6xP02747, 6xP02745). Reactome uses a nested structure for complexes, which cannot be fully represented in SBML Level 3 Version 1 core
- iC3b [extracellular region] [extracellular region]: symbol species_976805; Reactome R-HSA-976805; UniProt P01024 C3; Reactome R-MMU-976805; Reactome R-RNO-976805; Reactome R-CFA-976805; Reactome R-BTA-976805; Reactome R-SSC-976805; Reactome R-DRE-976805. Derived from a Reactome Complex. Here is Reactomes nested structure for this complex: (3xP01024). Reactome uses a nested structure for complexes, which cannot be fully represented in SBML Level 3 Version 1 core
- C4-binding protein:C4b [plasma membrane] [plasma membrane]: symbol species_981642; Reactome R-HSA-981642; UniProt P0C0L4 C4A; UniProt P04003 C4BPA; UniProt P20851 C4BPB; UniProt P0C0L5 C4B; Reactome R-MMU-981642; Reactome R-RNO-981642; Reactome R-CFA-981642. Derived from a Reactome Complex. Here is Reactomes nested structure for this complex: (21xP0C0L4, 7xP04003, P20851, 21xP0C0L5). Reactome uses a nested structure for complexes, which cannot be fully represented in SBML Level 3 Version 1 core
- C5AR2 ligands [extracellular region] [extracellular region]: symbol species_964782; Reactome R-HSA-964782; UniProt P01031 C5; UniProt P01024 C3; Reactome R-MMU-964782; Reactome R-CFA-964782; Reactome R-BTA-964782; Reactome R-SSC-964782; Reactome R-DRE-964782. Derived from a Reactome CandidateSet. A list of entities, one or more of which might perform the given function
- SERPING1 [extracellular region] [extracellular region]: symbol species_158296; UniProt P05155 SERPING1; Reactome R-HSA-158296; Reactome R-MMU-158296; Reactome R-RNO-158296; Reactome R-CFA-158296; Reactome R-BTA-158296; Reactome R-SSC-158296; Reactome R-DRE-158296. Derived from a Reactome EntityWithAccessionedSequence. This is a protein
- C3(H2O):Bb [extracellular region] [extracellular region]: symbol species_182451; Reactome R-HSA-182451; UniProt P00751 CFB; UniProt P01024 C3; Reactome R-MMU-182451; Reactome R-CFA-182451; Reactome R-BTA-182451; Reactome R-SSC-182451; Reactome R-DRE-182451. Derived from a Reactome Complex. Here is Reactomes nested structure for this complex: (P00751, 2xP01024). Reactome uses a nested structure for complexes, which cannot be fully represented in SBML Level 3 Version 1 core
- C3d, C3dg, iC3b [plasma membrane] [plasma membrane]: symbol species_8852897; Reactome R-HSA-8852897; UniProt P01024 C3; Reactome R-MMU-8852897; Reactome R-RNO-8852897; Reactome R-CFA-8852897; Reactome R-BTA-8852897; Reactome R-SSC-8852897; Reactome R-DRE-8852897. Derived from a Reactome DefinedSet. This is a list of alternative entities, any of which can perform the given function
- C5b:C6:C7 [plasma membrane] [plasma membrane]: symbol species_173719; Reactome R-HSA-173719; UniProt P10643 C7; UniProt P13671 C6; UniProt P01031 C5; Reactome R-MMU-173708; Reactome R-CFA-173708; Reactome R-BTA-173708; Reactome R-SSC-173708. Derived from a Reactome Complex. Here is Reactomes nested structure for this complex: (P10643, P13671, 2xP01031). Reactome uses a nested structure for complexes, which cannot be fully represented in SBML Level 3 Version 1 core
- CR2:C3d,C3dg,iC3b [plasma membrane] [plasma membrane]: symbol species_8853246; Reactome R-HSA-8853246; UniProt P20023 CR2; UniProt P01024 C3; Reactome R-MMU-8853246; Reactome R-RNO-8853246; Reactome R-CFA-8853246; Reactome R-BTA-8853246; Reactome R-SSC-8853246. Derived from a Reactome Complex. Here is Reactomes nested structure for this complex: (P20023, 5xP01024). Reactome uses a nested structure for complexes, which cannot be fully represented in SBML Level 3 Version 1 core
- CD59:C5b-C9 [plasma membrane] [plasma membrane]: symbol species_2530426; Reactome R-HSA-2530426; UniProt P02748 C9; UniProt P07357 C8A; UniProt P10643 C7; UniProt P13987 CD59; UniProt P13671 C6; UniProt P07358 C8B; UniProt P07360 C8G. Derived from a Reactome Complex. Here is Reactomes nested structure for this complex: (P02748, P07357, P10643, P13987, P13671, P07358, P07360, 2xP01031). Reactome uses a nested structure for complexes, which cannot be fully represented in SBML Level 3 Version 1 core
- C4 binding protein:C4bC2a [plasma membrane] [plasma membrane]: symbol species_981663; Reactome R-HSA-981663; UniProt P0C0L4 C4A; UniProt P04003 C4BPA; UniProt P20851 C4BPB; UniProt P06681 C2; UniProt P0C0L5 C4B; Reactome R-MMU-981663; Reactome R-RNO-981663. Derived from a Reactome Complex. Here is Reactomes nested structure for this complex: (21xP0C0L4, 7xP04003, P20851, 7xP06681, 21xP0C0L5). Reactome uses a nested structure for complexes, which cannot be fully represented in SBML Level 3 Version 1 core
- C3AR1:C3a [plasma membrane] [plasma membrane]: symbol species_444688; Reactome R-HSA-444688; UniProt Q16581 C3AR1; UniProt P01024 C3; Reactome R-MMU-444688; Reactome R-RNO-444688; Reactome R-CFA-444688; Reactome R-BTA-444688; Reactome R-DRE-444688. Derived from a Reactome Complex. Here is Reactomes nested structure for this complex: (Q16581, P01024). Reactome uses a nested structure for complexes, which cannot be fully represented in SBML Level 3 Version 1 core
- CFI:CD46, CR1:C4b, C3b complexes [plasma membrane] [plasma membrane]: symbol species_977599; Reactome R-HSA-977599; UniProt P05156 CFI; UniProt P0C0L4 C4A; UniProt P15529 CD46; UniProt P17927 CR1; UniProt P01024 C3; UniProt P0C0L5 C4B; Reactome R-MMU-977599. Derived from a Reactome Complex. Here is Reactomes nested structure for this complex: (2xP05156, 6xP0C0L4, 2xP15529, 2xP17927, 4xP01024, 6xP0C0L5). Reactome uses a nested structure for complexes, which cannot be fully represented in SBML Level 3 Version 1 core
- C3b [extracellular region] [extracellular region]: symbol species_166832; Reactome R-HSA-166832; UniProt P01024 C3; Reactome R-MMU-166832; Reactome R-RNO-166832; Reactome R-CFA-166832; Reactome R-BTA-166832; Reactome R-SSC-166832; Reactome R-DRE-166832. Derived from a Reactome Complex. Here is Reactomes nested structure for this complex: (2xP01024). Reactome uses a nested structure for complexes, which cannot be fully represented in SBML Level 3 Version 1 core Linked by disulphide bond between positions 559 and 816.
- C2b [extracellular region] [extracellular region]: symbol species_166781; UniProt P06681 C2; Reactome R-HSA-166781; Reactome R-MMU-166781; Reactome R-RNO-166781; Reactome R-CFA-166781; Reactome R-BTA-166781; Reactome R-SSC-166781; Reactome R-DRE-166781. Derived from a Reactome EntityWithAccessionedSequence. This is a protein
- C5aT [extracellular region] [extracellular region]: symbol species_8852711; UniProt P01031 C5; Reactome R-HSA-8852711; Reactome R-MMU-8852711; Reactome R-CFA-8852711; Reactome R-BTA-8852711; Reactome R-SSC-8852711; Reactome R-DRE-8852711; Reactome R-GGA-8852711. Derived from a Reactome EntityWithAccessionedSequence. This is a protein
- CR1:C3b [plasma membrane] [plasma membrane]: symbol species_981635; Reactome R-HSA-981635; UniProt P17927 CR1; UniProt P01024 C3; Reactome R-MMU-981635; Reactome R-RNO-981635; Reactome R-CFA-981635; Reactome R-SSC-981635; Reactome R-DRE-981635. Derived from a Reactome Complex. Here is Reactomes nested structure for this complex: (P17927, 2xP01024). Reactome uses a nested structure for complexes, which cannot be fully represented in SBML Level 3 Version 1 core
- C3dg [plasma membrane] [plasma membrane]: symbol species_3266505; UniProt P01024 C3; Reactome R-HSA-3266505; Reactome R-MMU-3266505; Reactome R-RNO-3266505; Reactome R-CFA-3266505; Reactome R-BTA-3266505; Reactome R-SSC-3266505; Reactome R-DRE-3266505. Derived from a Reactome EntityWithAccessionedSequence. This is a protein
- Activated C1R:SERPING1 [extracellular region] [extracellular region]: symbol species_8959919; Reactome R-HSA-8959919; UniProt P05155 SERPING1; UniProt P00736 C1R; Reactome R-MMU-8959919; Reactome R-RNO-8959919; Reactome R-CFA-8959919; Reactome R-BTA-8959919; Reactome R-SSC-8959919. Derived from a Reactome Complex. Here is Reactomes nested structure for this complex: (P05155, 2xP00736). Reactome uses a nested structure for complexes, which cannot be fully represented in SBML Level 3 Version 1 core
- C4b:C2a:C3b [plasma membrane] [plasma membrane]: symbol species_173635; Reactome R-HSA-173635; UniProt P0C0L4 C4A; UniProt P06681 C2; UniProt P01024 C3; UniProt P0C0L5 C4B; Reactome R-MMU-173635; Reactome R-RNO-173635; Reactome R-CFA-173635. Derived from a Reactome Complex. Here is Reactomes nested structure for this complex: (3xP0C0L4, P06681, 2xP01024, 3xP0C0L5). Reactome uses a nested structure for complexes, which cannot be fully represented in SBML Level 3 Version 1 core
- VTN [extracellular region] [extracellular region]: symbol species_215971; UniProt P04004 VTN; Reactome R-HSA-215971; Reactome R-MMU-215971; Reactome R-RNO-215971; Reactome R-CFA-215971; Reactome R-BTA-215971; Reactome R-SSC-215971; Reactome R-DRE-215971. Derived from a Reactome EntityWithAccessionedSequence. This is a protein
- FCN2 dodecamer:MASP1 dimer:MASP2-1 dimer [extracellular region] [extracellular region]: symbol species_2855087; Reactome R-HSA-2855087; UniProt Q15485 FCN2; UniProt O00187 MASP2; UniProt P48740 MASP1; Reactome R-MMU-2855087; Reactome R-RNO-2855087; Reactome R-CFA-2855087; Reactome R-BTA-2855087. Derived from a Reactome Complex. Here is Reactomes nested structure for this complex: (12xQ15485, 2xO00187, 2xP48740). Reactome uses a nested structure for complexes, which cannot be fully represented in SBML Level 3 Version 1 core
- FCN1 ligands [plasma membrane] [plasma membrane]: symbol species_2855114; Reactome R-ALL-2855114; CHEBI:28879; CHEBI:40356; CHEBI:28009. Derived from a Reactome DefinedSet. This is a list of alternative entities, any of which can perform the given function
- C3AR1 [plasma membrane] [plasma membrane]: symbol species_444727; UniProt Q16581 C3AR1; Reactome R-HSA-444727; Reactome R-MMU-444727; Reactome R-RNO-444727; Reactome R-CFA-444727; Reactome R-BTA-444727; Reactome R-DRE-444727; Reactome R-XTR-444727. Derived from a Reactome EntityWithAccessionedSequence. This is a protein
- CD46:Cell surface:C4b [plasma membrane] [plasma membrane]: symbol species_981669; Reactome R-HSA-981669; UniProt P0C0L4 C4A; UniProt P15529 CD46; UniProt P0C0L5 C4B; Reactome R-MMU-981669; Reactome R-RNO-981669; Reactome R-CFA-981669; Reactome R-BTA-981669. Derived from a Reactome Complex. Here is Reactomes nested structure for this complex: (3xP0C0L4, P15529, 3xP0C0L5). Reactome uses a nested structure for complexes, which cannot be fully represented in SBML Level 3 Version 1 core
- C4d [plasma membrane] [plasma membrane]: symbol species_981702; Reactome R-HSA-981702; UniProt P0C0L4 C4A; UniProt P0C0L5 C4B; Reactome R-MMU-981723; Reactome R-RNO-981723-3; Reactome R-CFA-981723; Reactome R-BTA-981702; Reactome R-SSC-981723. Derived from a Reactome DefinedSet. This is a list of alternative entities, any of which can perform the given function
- FCN2 ligands [plasma membrane] [plasma membrane]: symbol species_2855063; Reactome R-ALL-2855063; CHEBI:37671; CHEBI:40356; CHEBI:28640; CHEBI:28009. Derived from a Reactome DefinedSet. This is a list of alternative entities, any of which can perform the given function
- C4 activators [plasma membrane] [plasma membrane]: symbol species_166763; Reactome R-HSA-166763; UniProt P06315 IGKV5-2; UniProt P01764 IGHV3-23; UniProt P01721 IGLV6-57; UniProt P01699 IGLV1-44; UniProt P01834 IGKC; UniProt A0A0C4DH73 IGKV1-12; UniProt Q5NV61. Derived from a Reactome DefinedSet. This is a list of alternative entities, any of which can perform the given function
- CD55:C4b [plasma membrane] [plasma membrane]: symbol species_981639; Reactome R-HSA-981639; UniProt P0C0L4 C4A; UniProt P08174 CD55; UniProt P0C0L5 C4B; Reactome R-MMU-981639; Reactome R-RNO-981639; Reactome R-CFA-981639; Reactome R-BTA-981639. Derived from a Reactome Complex. Here is Reactomes nested structure for this complex: (3xP0C0L4, P08174, 3xP0C0L5). Reactome uses a nested structure for complexes, which cannot be fully represented in SBML Level 3 Version 1 core
- CD46, CR1:C4b:C3b complexes [plasma membrane] [plasma membrane]: symbol species_981661; Reactome R-HSA-981661; UniProt P0C0L4 C4A; UniProt P15529 CD46; UniProt P17927 CR1; UniProt P01024 C3; UniProt P0C0L5 C4B; Reactome R-MMU-981661; Reactome R-RNO-981661. Derived from a Reactome DefinedSet. This is a list of alternative entities, any of which can perform the given function
- C3 convertases [plasma membrane] [extracellular region]: symbol species_173750; Reactome R-HSA-173750; UniProt P0C0L4 C4A; UniProt P06681 C2; UniProt P00751 CFB; UniProt P27918 CFP; UniProt P01024 C3; UniProt P0C0L5 C4B; Reactome R-MMU-173750. Derived from a Reactome DefinedSet. This is a list of alternative entities, any of which can perform the given function
- Bacterial mannose surface pattern [plasma membrane] [plasma membrane]: symbol species_166718; Reactome R-ALL-166718. Derived from a Reactome OtherEntity. Entities that we are unable or unwilling to describe in chemical detail and cannot be put in any other class. Can be used to represent complex structures in the cell that take part in a reaction but which we cannot or do not want to define molecularly, e.g. cell membrane, Holliday structure
- CLU:C5b:C6:C7, C8, C9 [extracellular region] [extracellular region]: symbol species_8852569; Reactome R-HSA-8852569; UniProt P10909 CLU; UniProt P02748 C9; UniProt P07357 C8A; UniProt P10643 C7; UniProt P13671 C6; UniProt P07358 C8B; UniProt P07360 C8G. Derived from a Reactome Complex. Here is Reactomes nested structure for this complex: (2xP10909, P02748, P07357, P10643, P13671, P07358, P07360, 2xP01031). Reactome uses a nested structure for complexes, which cannot be fully represented in SBML Level 3 Version 1 core
- C5AR1 [plasma membrane] [plasma membrane]: symbol species_375356; UniProt P21730 C5AR1; Reactome R-HSA-375356; Reactome R-MMU-375356; Reactome R-RNO-375356; Reactome R-CFA-375356; Reactome R-BTA-375356; Reactome R-SSC-375356; Reactome R-DRE-375356. Derived from a Reactome EntityWithAccessionedSequence. This is a protein
- CFI:CFH:C3b [extracellular region] [extracellular region]: symbol species_976770; Reactome R-HSA-976770; UniProt P05156 CFI; UniProt P08603 CFH; UniProt P01024 C3; Reactome R-MMU-976770; Reactome R-RNO-976770; Reactome R-CFA-976770; Reactome R-BTA-976770. Derived from a Reactome Complex. Here is Reactomes nested structure for this complex: (2xP05156, P08603, 2xP01024). Reactome uses a nested structure for complexes, which cannot be fully represented in SBML Level 3 Version 1 core
- C4c, C3f [extracellular region] [extracellular region]: symbol species_977621; Reactome R-HSA-977621; UniProt P0C0L4 C4A; UniProt P01024 C3; UniProt P0C0L5 C4B; Reactome R-MMU-977621; Reactome R-RNO-977621; Reactome R-CFA-977621; Reactome R-BTA-977621. Derived from a Reactome DefinedSet. This is a list of alternative entities, any of which can perform the given function
- CFI:CFH,FHR3:C3b [plasma membrane] [plasma membrane]: symbol species_977365; Reactome R-HSA-977365; UniProt P05156 CFI; UniProt P08603 CFH; UniProt Q02985 CFHR3; UniProt P01024 C3; Reactome R-MMU-977365; Reactome R-RNO-977365; Reactome R-CFA-977365. Derived from a Reactome Complex. Here is Reactomes nested structure for this complex: (2xP05156, P08603, Q02985, 2xP01024). Reactome uses a nested structure for complexes, which cannot be fully represented in SBML Level 3 Version 1 core
- C5b:C6 [extracellular region] [extracellular region]: symbol species_173711; Reactome R-HSA-173711; UniProt P13671 C6; UniProt P01031 C5; Reactome R-MMU-173711; Reactome R-CFA-173711; Reactome R-BTA-173711; Reactome R-SSC-173711; Reactome R-DRE-173711. Derived from a Reactome Complex. Here is Reactomes nested structure for this complex: (P13671, 2xP01031). Reactome uses a nested structure for complexes, which cannot be fully represented in SBML Level 3 Version 1 core
- CD55:C3 convertase complexes [plasma membrane] [plasma membrane]: symbol species_981657; Reactome R-HSA-981657; UniProt P0C0L4 C4A; UniProt P06681 C2; UniProt P08174 CD55; UniProt P00751 CFB; UniProt P01024 C3; UniProt P0C0L5 C4B; Reactome R-MMU-981657. Derived from a Reactome DefinedSet. This is a list of alternative entities, any of which can perform the given function
- C8 [extracellular region] [extracellular region]: symbol species_173713; Reactome R-HSA-173713; UniProt P07357 C8A; UniProt P07358 C8B; UniProt P07360 C8G; Reactome R-MMU-173713; Reactome R-RNO-173713; Reactome R-CFA-173713; Reactome R-BTA-173713. Derived from a Reactome Complex. Here is Reactomes nested structure for this complex: (P07357, P07358, P07360). Reactome uses a nested structure for complexes, which cannot be fully represented in SBML Level 3 Version 1 core
- CFHR dimers [extracellular region] [extracellular region]: symbol species_8851439; Reactome R-HSA-8851439; UniProt Q9BXR6 CFHR5; UniProt Q92496 CFHR4; UniProt Q03591 CFHR1; UniProt P36980 CFHR2; UniProt Q02985 CFHR3; Reactome R-MMU-8851431; Reactome R-RNO-8851439. Derived from a Reactome CandidateSet. A list of entities, one or more of which might perform the given function
- Ca2+ [extracellular region] [extracellular region]: symbol species_74112; CHEBI:29108; Reactome R-ALL-74112. Derived from a Reactome SimpleEntity. This is a small compound
- CFB(26-259) [extracellular region] [extracellular region]: symbol species_173744; UniProt P00751 CFB; Reactome R-HSA-173744; Reactome R-MMU-173744; Reactome R-CFA-173744; Reactome R-BTA-173744; Reactome R-SSC-173744; Reactome R-DRE-173744; Reactome R-XTR-173744. Derived from a Reactome EntityWithAccessionedSequence. This is a protein
- Cell surface:C3b:CFB [plasma membrane] [plasma membrane]: symbol species_173737; Reactome R-HSA-173737; UniProt P00751 CFB; UniProt P01024 C3; Reactome R-MMU-173737; Reactome R-CFA-173737; Reactome R-BTA-173737; Reactome R-SSC-173737; Reactome R-DRE-173737. Derived from a Reactome Complex. Here is Reactomes nested structure for this complex: (P00751, 2xP01024). Reactome uses a nested structure for complexes, which cannot be fully represented in SBML Level 3 Version 1 core